# GLRX
Organism: Homo sapiens
Identifier: P35754
Protein name: Glutaredoxin-1

Regulation collected from pathway and interaction resources:
- MAP3K5 (Mitogen-activated protein kinase kinase kinase 5) acts on GLRX [HPRD, PhosphoPoint; PMID 12244106]
- AR (Androgen receptor) induces transcription of GLRX [DoRothEA-A, DoRothEA-reviews, HTRIdb, DoRothEA confidence A; PMID 17721441, 20610535]
- FOXP3 (Forkhead box protein P3) regulates transcription of GLRX [HTRIdb; PMID 20554955]
- HIF1A (Hypoxia-inducible factor 1-alpha) regulates transcription of GLRX [HTRIdb; PMID 19828020]
- PPARA (Peroxisome proliferator-activated receptor alpha) induces transcription of GLRX [ExTRI, NTNU.Curated; PMID 20420805]

Intercellular roles and location: intracellular